Olfr507 (MGI:MGI:3030341)
Organism: Mus musculus
Type: Gene Ontology causal activity model

Annotated activities:
- Or5p79 acts causally upstream of or within sensory perception of smell [sequence alignment: PMID 14611657]
- Or5p79 acts causally upstream of or within G protein-coupled receptor signaling pathway [sequence alignment: PMID 14611657]
- Or5p79 has olfactory receptor activity [sequence alignment: PMID 14611657]
Other statements:
- Or5p79 (located in membrane) [sequence alignment: PMID 14611657]